# isopropylmalate isomerase

Organism: Arabidopsis thaliana
Cofactors: Fe2+

## Subunits
3-isopropylmalate dehydratase large subunit (IIL1, UniProt Q94AR8), EC 4.2.1.33. Catalyzes the isomerization between 2-isopropylmalate and 3-isopropylmalate, via the formation of 2-isopropylmaleate.
3-isopropylmalate dehydratase small subunit 1 (At2g43100, UniProt Q9ZW84), EC 4.2.1.33;4.2.1.35. 3-isopropylmalate dehydratase small subunit is encoded by three genes in Arabidopsis thaliana (AT2G43100, AT2G43090, At3G58990).

## Reactions catalysed
(R)-Citramalate <=> Citraconic acid + Water
Citraconic acid + Water <=> D-Erythro-3-Methylmalate